Pathway figure: Cascade of arachidonic acid (AA)
Paper: Inside epoxyeicosatrienoic acids and cardiovascular disease. Stefania Tacconelli, et al. Front Pharmacol. 2014;5:239. PMC4226225, FIGURE 1
Text mining of the figure suggests these Homo sapiens genes: COX7B, COX4I1, COX17, COX4I2, COX5A, COX8A, COX6B2, COX7A2, LOX, COX7A1, KAT5, COX10, COX11, COX6A1, COX7B2, CYP2C18, COX8C, COX5B, COX6A2, CYP4F3, COX15, COX6B1

Caption: The cascade of arachidonic acid (AA). AA is a polyunsaturated omega-6 fatty acid which is released from the sn2 position of membrane phospholipids by the activity of cPLA2. Free AA can be metabolized to eicosanoids through three major pathways: the cyclooxygenase (COX) pathway, the lipoxygenase (LOX) pathway, and the cytochrome P450 (CYP) pathway. In the CYP pathway, AA is converted to epoxyeicosatrienoic acids (EETs) and 20-HETE by CYP epoxygenases and CYP ω-hydroxylases, respectively. All EETs are then further metabolized by soluble epoxide hydrolase (sEH) forming the less active dihydroxyeicosatrienoic acids (DHETs). Modified from .
